Ameliorative effect of flavocoxid on cyclophosphamide-induced cardio and neurotoxicity via targeting the GM-CSF/NFKB signaling pathway
Ameliorative effect of flavocoxid on cyclophosphamide-induced cardio and neurotoxicity via targeting the GM-CSF/NF-κB signaling pathway. Fatma F. Elsayed, et al. Environ Sci Pollut Res Int. 2022;29(46):69635-69651. PMC9512761, F6

Graphical representation of the possible cascades or pathways involved in the protective effect of Flavo on Cyclo-induced cardio and neurotoxicities
